MNXR158782: Steryl-Ester Acylhydrolase

Reaction: cholest-5-en-3beta-yl eicosanoate (MNXM1369211) + H2O (WATER) = H(+) (MNXM1) + eicosanoate (MNXM2976) + cholesterol (MNXM726122)
Mass and charge balanced.
Compounds:
- cholest-5-en-3beta-yl eicosanoate (MNXM1369211; chebi:196788), C47H84O2, charge 0, SMILES CCCCCCCCCCCCCCCCCCCC(=O)O[C@H]1CC[C@@]2(C)C(=CC[C@H]3[C@@H]4CC[C@H]([C@H](C)CCCC(C)C)[C@@]4(C)CC[C@@H]32)C1
- H2O (WATER; mnx:WATER), H2O, charge 0, SMILES [H]O[H]
- H(+) (MNXM1; mnx:PROTON), H, charge 1, SMILES [H+]
- eicosanoate (MNXM2976; chebi:32360), C20H39O2, charge -1, SMILES CCCCCCCCCCCCCCCCCCCC(=O)[O-]
- cholesterol (MNXM726122; chebi:16113), C27H46O, charge 0, SMILES CC(C)CCC[C@@H](C)[C@H]1CC[C@H]2[C@@H]3CC=C4C[C@@H](O)CC[C@]4(C)[C@H]3CC[C@]12C

The same reaction in each source database:
- BiGG HMR_3705 (Steryl-Ester Acylhydrolase): H+ + Chsterol c + Arachidic acid = H2O H2O + Cholest-5-En-3Beta-Yl Eicosanoate
- VMH HMR_3559: Water + Cholest-5-En-3Beta-Yl Eicosanoate => h + cholesterol + arachidate
- VMH HMR_3705: Water + Cholest-5-En-3Beta-Yl Eicosanoate => h + cholesterol + arachidate
